Relations of Homo sapiens DGKD in HumanCyc, through Pathway Commons
Pathway Commons derived these pairs by rule from the database's reactions. Any PMIDs belong to those reactions, and may not test the pair.

DGKD catalyses a step that follows the step catalysed by CEL; LIPC; LIPE [PMID 8812477]; LIPF; LIPG; LPL [PMID 1969408]; PLCB1 [PMID 1333955, 1374290, 1376928, 1599430, 1644792, 1705565 and 24 more]; PLCB2 [PMID 1333955, 1374290, 1376928, 1599430, 1644792, 1705565 and 24 more]; PLCB3 [PMID 1333955, 1374290, 1376928, 1599430, 1644792, 1705565 and 40 more]; PLCB4 [PMID 1333955, 1644792, 2167438, 2175712, 2550068, 2841328 and 32 more]; PLCD1 [PMID 1333955, 1644792, 2167438, 2175712, 2550068, 2841328 and 33 more]; PLCD3 [PMID 1333955, 1644792, 2167438, 2175712, 2550068, 2841328 and 32 more]; PLCD4 [PMID 1644792, 2167438, 7607669, 7612006, 7633416, 7789993 and 16 more]; PLCE1 [PMID 1333955, 1644792, 2167438, 2175712, 2550068, 2841328 and 32 more]; PLCG1 [PMID 1333955, 1644792, 2167438, 2175712, 2550068, 2841328 and 32 more]; PLCG2 [PMID 1333955, 1374290, 1376928, 1599430, 1644792, 1705565 and 41 more]; PLCH1 [PMID 1333955, 1644792, 2167438, 2175712, 2550068, 2841328 and 32 more]; PLCH2 [PMID 1333955, 1644792, 2167438, 2175712, 2550068, 2841328 and 32 more]; PLCZ1 [PMID 1333955, 1644792, 2167438, 2175712, 2550068, 2841328 and 32 more]; PNLIP [PMID 10769148]; PNLIPRP2; PNLIPRP3; PNPLA2; PNPLA3; PNPLA4.
DGKD catalyses a step that follows the step catalysed by SAMD8; SGMS1 [PMID 14685263, 17449912]; SGMS2 [PMID 2175712, 4339164, 4817756, 8626548, 11080611, 14685263 and 5 more].
DGKD catalyses a step that precedes the step catalysed by CDS1 [PMID 9115637]; CDS2 [PMID 9889000]; PCNA [PMID 9889000]; PROKR2 [PMID 9889000]; TMEM230 [PMID 9889000].
DGKD controls consumption of 1,2-diacyl-sn-glycerol [PMID 2175712, 8626548, 11080611, 18062770].
DGKD controls production of 1,2-diacyl-sn-glycerol 3-phosphate [PMID 2175712, 8626548, 11080611, 18062770].